LCP2: innate immunity interactions
Curated in InnateDB. Organism: Homo sapiens.

APP physically associates with LCP2 (physical association). protein array, PMID 21832049